# Transferred to 3.4.14.10
EC 3.4.14.8
Class: Hydrolases > Acting on peptide bonds (peptidases) > Dipeptidyl-peptidases and tripeptidyl-peptidases

[Comment]
  Transferred entry: tripeptidyl peptidase. Now EC 3.4.14.10, tripeptidyl-peptidase II

[History]
  EC 3.4.14.8 created 1989, deleted 1992
